Organism: Escherichia coli K-12
EC: 4.1.2.13
Copies in the complex: 10

Reactions catalysed:
D-Glyceraldehyde 3-phosphate + Dihydroxyacetone phosphate => Fructose 1,6-bisphosphate
Fructose 1,6-bisphosphate => Dihydroxyacetone phosphate + D-Glyceraldehyde 3-phosphate

Function:
Involved in catalytic activity. D-fructose 1,6-bisphosphate = glycerone phosphate + D-glyceraldehyde 3-phosphate.

Enzyme or complex: fructose bisphosphate aldolase class I (Fructose-bisphosphate aldolase class 1, fbaB, UniProt P0A991)